Automatic matches of the figure's words to Homo sapiens gene names (unchecked): FADD, THADA, NF2, ACIN1, MDH2, GNPTAB, ABL2, RERE, GCDH, GUCY2EP, BEST1, BEST2, BEST3, BEST4

Caption: S. enterica Kentucky growth in M9 medium containing cecal contents as a carbon and energy source affects TCA/glyoxylate pathways (A) and anaerobic respiration (B). Salmonella genes expressed in response to growth in M9 medium with cecal contents versus glucose were mapped to metabolic pathways and individual steps within each pathway. Each solid arrow represents a gene, and presumably also an enzyme, that is expressed for that step when cells are grown in M9 medium with cecal contents. The arrows created with dashed lines represent pathway steps where gene expression was not detected. Transporters (arrows drawn across parallel lines) and peripheral pathways that feed into the TCA cycle (A) are also presented. Asterisks indicate several dehydrogenases and likely substrates identified that complement reductases expressed when Salmonella is grown in the presence of cecal contents (B).
Paper: rpoS-Regulated Core Genes Involved in the Competitive Fitness of Salmonella enterica Serovar Kentucky in the Intestines of Chickens. Ying Cheng, et al. Appl Environ Microbiol. 2015 Jan;81(2):502-514. PMC4277580, F4
Pathway figure: rpoS-Regulated Core Genes Involved in the Competitive Fitness of Salmonella enterica Serovar Kentucky in the Intestines of Chickens
